Pathway figure: TLR2 Plays a Key Role in Platelet Hyperreactivity and Accelerated Thrombosis Associated with Hyperlipidemia
Paper: TLR2 Plays a Key Role in Platelet Hyperreactivity and Accelerated Thrombosis Associated with Hyperlipidemia. Sudipta Biswas, et al. Circ Res. ;121(8):951-962. PMC5623081, F7
Text mining of the figure suggests these Homo sapiens genes: TLR2, TLR6, CD36, IRAK4, IRAK1, TRAF6, PLCG2, SRC, SYK, MYD88, TIRAP

Caption: oxPCCD36 accumulate in the circulation in hyperlipidemia, bind to platelet CD36 and induce formation of CD36/TLR2/TLR6 complex and activate downstream signaling via innate immune signaling cascade, TIRAP-MyD88-IRAK1/4-TRAF6, leading to platelet integrin αIIbβ3 activation via the SFK-Syk-PLCg2 pathway.
